Organism: Homo sapiens
Source: DIANA-TarBase

Experimentally supported targets (197):
AAR2, AASDHPPT, ACLY, ADAM10, AGO1, AHNAK, AP2B1, AP3M1, ARHGAP18, ARPC1B, ARSD, ASCC3, ASPH, ATF7, ATF7IP, ATP2B4, ATXN10, BCL3, BTG2, CACNA1E, CALR, CBX5, CCDC93, CCNI, CCSER1,
CD28, CD44, CD84, CDC42EP3, CDK6, CHD6, CHPF2, COL1A1, CPB1, CREBZF, CSE1L, CSNK1G3, CSNK2A2, DAPK1, DCP2, DHDDS, DIAPH1, DRAM1, DST, DUS1L, DUSP16, EEIG1, EIF1, EIF4G1, ELK3,
EMP1, ETFDH, FNDC3A, FOSB, FOXJ2, FTL, GAS1, GATM, GFPT1, GLS, GOLGA8B, GPD1L, GTF3C3, HDLBP, HECTD1, HIVEP1, HLA-E, HMGB1, HNF4A, HNRNPA2B1, HSPA4L, HSPH1, HUWE1, HYOU1, IAPP,
IER3, IFNAR2, IGF2R, IMPDH2, INO80D, INPP5F, IPO11, IVNS1ABP, JMJD1C, KANK2, KAT6B, KAT7, KLHL11, KMT2D, LCT, LIFR, LMO7, LOXL4, LRP1, LRRC41, LURAP1L, MAP1B, MARCHF9, MARS2, MATR3,
MBD2, MLF2, MLLT3, MMP2, MOB1A, MUC13, MYADM, NBEA, NFAT5, NIPBL, NKTR, NLGN2, NPAT, NR1D2, NUCKS1, NUFIP2, OSBPL2, PACS1, PAFAH1B2, PALLD, PANK1, PARD6G-AS1, PDIA5, PDP1, PDZD8,
PLCL2, POC5, POLR2C, POU2F1, PRRC2B, PSD3, PTBP3, PTGS2, PTPN11, PTPN23, PUDP, PXK, RAD23B, RFX7, RGMB, RHBDD2, RICTOR, RINT1, RMND5A, RNF213, SAP130, SEC61A1, SECISBP2L, SEPTIN3, SERPINE1,
SETMAR, SF3B2, SF3B3, SLC25A42, SLC25A46, SLC38A1, SLC38A2, SLC6A18, SLC9D1, SOCS4, SON, SPTBN1, SQSTM1, SRRM2, STRBP, SYCE1, TAF10, TATDN2, TET2, TET3, TMEM268, TNIP1, TPM3, TRAPPC8, TRIM26,
TUBB2A, UBE2E1, UBE2Z, USP12, USP54, VEZT, VTI1B, WDR11, WDR12, WEE1, WNK1, YPEL5, YWHAB, ZC3H11A, ZC3H14, ZFP36, ZFP36L1, ZFP37, ZMYND11, ZNF217, ZNF83, ZSCAN22

microRNA: hsa-miR-143-3p
